MIR889 (Homo sapiens): relations recorded in Comparative Toxicogenomics Database

MIR889 is affected by benzo[a]pyrene [PMID 27901495]; decabromodiphenyl ether [PMID 34166751]; methylisothiazolinone [PMID 31629900]; paraquat [PMID 28619522].